# Megaphone
KEGG compound C10690

Properties:
  Formula: C22H30O6
  Exact mass: 390.2042
  Mol weight: 390.47

Classification:
  Phytochemical compounds > Phenylpropanoids > Lignans > Neolignans

Cross-references:
  CAS: 64332-37-2
  PubChem: 12873
  KNApSAcK: C00000588
  NIKKAJI: J19.515D
